MNXR184142: reaction in the MetaNetX namespace

Reaction: (9S,10R)-epoxy-octadecanoate (MNXM1369149) + Reduced flavin (MNXM728242) + O2 (MNXM735438) = 18-hydroxy-9,10-epoxy-octadecanoate (MNXM5585) + Flavin (MNXM729101) + H2O (WATER)
Not balanced or not checked.
Compounds:
- (9S,10R)-epoxy-octadecanoate (MNXM1369149; chebi:137461), C18H33O3, charge -1, SMILES CCCCCCCC[C@H]1O[C@H]1CCCCCCCC(=O)[O-]
- Reduced flavin (MNXM728242; seedM:cpd21035), C12H11N4O2*, charge 0, SMILES [*]N1C2=CC(C)=C(C)C=C2NC2C(=O)NC(=O)N=C21
- O2 (MNXM735438; chebi:15379), O2, charge 0, SMILES O=O
- 18-hydroxy-9,10-epoxy-octadecanoate (MNXM5585; chebi:137457), C18H33O4, charge -1, SMILES O=C([O-])CCCCCCCC1OC1CCCCCCCCO
- Flavin (MNXM729101; seedM:cpd11630), C12H9N4O2*, charge 0, SMILES [*]N1C2=CC(C)=C(C)C=C2N=C2C(=O)NC(=O)N=C21
- H2O (WATER; mnx:WATER), H2O, charge 0, SMILES [H]O[H]

The same reaction in each source database:
- ModelSEED rxn41607: O2 + cis-9,10-Epoxystearic acid + Reduced flavin = H2O + H+ + Flavin + 9,10-Epoxy-18-hydroxystearate
